Caption: (A) Biosynthetic pathway of UDP-GlcNAc formation in mycobacteria. GlmU (Rv1018c) is a bifunctional enzyme which has glucosamine-1-phosphate acetyl transferase and N-acetylglucosamine-1-phosphate uridylyl transferase activities. (B) The reactions of MurA and MurB which act on the UDP-GlcNAc product of GlmU and are used in the linked assay in which the loss of NADPH is monitored. In the bacterium, the product, UDP-MurNAc, is then converted to peptidoglycan.
Paper: Expression, essentiality, and a microtiter plate assay for mycobacterial GlmU, the bifunctional glucosamine-1-phosphate acetyltransferase and N-acetylglucosamine-1-phosphate uridyltransferase. Wenli Zhang, et al. Int J Biochem Cell Biol. ;40(11):2560-2571. PMC2602953, F1
Pathway figure: Biosynthetic pathway of UDP-GlcNAc formation in mycobacteria
